Clenbuterol
KEGG drug group DG01053

Class:
- Cardiovascular agent
- DG01456  Adrenergic receptor agonist
- DG01455  beta-Adrenergic receptor agonist
- DG01452  beta2-Adrenergic receptor agonist

Members:
- D07713  Clenbuterol (INN)
- D01360  Clenbuterol hydrochloride (JAN/USP)  <JP>

Comment:
- ATC code: R03AC14 R03CC13
